L-arginine degradation via ADI pathway in Cupriavidus taiwanensis (strain DSM 17343 / BCRC 17206 / CCUG 44338 / CIP 107171 / LMG 19424 / R1) (Ralstonia taiwanensis (strain LMG 19424))

Class: Amino-acid degradation

Sub-pathway: carbamoyl phosphate from L-arginine
Step 2 of 2: Ornithine carbamoyltransferase, gene arcB (RALTA_A2538), UniProt B3R6D6, EC 2.1.3.3
  carbamoyl phosphate + L-ornithine = L-citrulline + phosphate + H(+) [RHEA:19513]
  Location: Cytoplasm
  Function: Reversibly catalyzes the transfer of the carbamoyl group from carbamoyl phosphate (CP) to the N(epsilon) atom of ornithine (ORN) to produce L-citrulline.
  Evidence for the pathway: by sequence model
